EC 3.3.2.9: microsomal epoxide hydrolase

Other names: arene-oxide hydratase; aryl epoxide hydrase; benzo[a]pyrene-4,5-oxide hydratase; cis-epoxide hydrolase; epoxide hydrase; epoxide hydratase; mEH; microsomal epoxide hydrase; microsomal epoxide hydratase; microsomal oxirane/oxetane hydrolase
Class: Hydrolases (EC 3.-.-.-) > Acting on ether bonds (EC 3.3.-.-) > Ether hydrolases (EC 3.3.2.-)
Reaction catalysed:
- cis-stilbene oxide + H2O = (1R,2R)-hydrobenzoin
- 1-(4-methoxyphenyl)-N-methyl-N-[(3-methyloxetan-3-yl)methyl]methanamine + H2O = 2-{[(4-methoxybenzyl)(methyl)amino]methyl}-2-methylpropane-1,3-diol
Rhea reactions: AZD1979 + H2O = AZD1979 oxetane hydrolysis product + H(+) (RHEA:15825); cis-stilbene oxide + H2O = (1R,2R)-hydrobenzoin (RHEA:23900); 1-(4-methoxyphenyl)-N-methyl-N-[(3-methyloxetan-3-yl)methyl]methanamine + H2O = 2-{[(4-methoxybenzyl)(methyl)amino]methyl}-2-methylpropane-1,3-diol (RHEA:55764)
Comments:
- This is a key hepatic enzyme that catalyzes the hydrolytic ring opening of oxiranes (epoxides) and oxetanes to give the corresponding diols.
- The enzyme is involved in the metabolism of numerous substrates including the stereoselective hydrolytic ring opening of 7-oxabicyclo[4.1.0]hepta-2,4-dienes (arene oxides) to the corresponding trans-dihydrodiols.
- The reaction proceeds via a triad mechanism and involves the formation of an hydroxyalkyl-enzyme intermediate.
- Five epoxide-hydrolase enzymes have been identified in vertebrates to date: EC 3.3.2.6, EC 3.3.2.7, EC 3.3.2.9, EC 3.3.2.10 and EC 3.3.2.11.
- Formerly EC 3.3.2.3, EC 4.2.1.63 and EC 4.2.1.64.

Swiss-Prot proteins (9 in 8 organisms):
- Bombyx mori (Silk moth): JHEH (Q6U6J0)
- Ctenocephalides felis (Cat flea): EH1 (Q8MZR6), EH2 (Q8MZR5)
- Homo sapiens (Human): EPHX1 (P07099)
- Manduca sexta (Tobacco hawkmoth) (Tobacco hornworm): Q25489
- Mus musculus (Mouse): Ephx1 (Q9D379)
- Oryctolagus cuniculus (Rabbit): EPHX1 (P04068)
- Rattus norvegicus (Rat): Ephx1 (P07687)
- Sus scrofa (Pig): EPHX1 (P79381)
